# MAPKAPK2

Organism: Rattus norvegicus
Source: iPTMnet
Note: the organism is that of the substrates

Substrates (phosphorylation sites) (3):
- Hspb1 (heat shock protein family B (small) member 1): S15 (UniProt); S86 (UniProt); PMID 22673903, 16641100
- Pde4a (phosphodiesterase 4A): S147 (UniProt); PMID 21323643
- Zfp36l1 (zinc finger protein 36, C3H type-like 1): S92 (UniProt); PMID 15538381
